guaiacol O-beta-D-glucopyranoside (cpd45829) in ModelSEED biochemistry

formula C13H18O7, charge 0, mass 286.281; SMILES COc1ccccc1O[C@@H]1O[C@H](CO)[C@@H](O)[C@H](O)[C@H]1O; InChIKey WBZPEZUBVIAKKS-UJPOAAIJSA-N

Synonyms: guaiacol beta-glucoside

MetaCyc CPD-21950

Formed in:
- UDP-glucose + Guaiacol => UDP + H+ + guaiacol O-beta-D-glucopyranoside (rxn60065)
Consumed in:
- UDP-xylose + guaiacol O-beta-D-glucopyranoside <=> UDP + H+ + guaiacol O-beta-D-xylopyranosyl-(1->6)-O-beta-D-glucopyranoside (rxn59395)